Organism: Staphylococcus epidermidis ATCC 12228
Source: RegPrecise 3
Regulator type: Transcription factor
Regulation mode: repressor
Size: 5 genes in 2 operons
Method: comparative genomics reconstruction; positions are relative to the first gene's start codon

Regulated operons:
Operon nrdI-nrdE-nrdF
  Sites: ACACAGAATATAGTAT at -366 (score 4.7); ACACTATATATAGTGT at -334 (score 6.1); CCACTATATATTGTGG at -182 (score 5.6)
  nrdI (SE0512): NrdI protein involved in ribonucleotide reduction
  nrdE (SE0513): ribonucleotide-diphosphate reductase alpha subunit
  nrdF (SE0514): ribonucleotide-diphosphate reductase beta subunit
Operon nrdD-nrdG
  Sites: ATACTATATATAGTAT at -58 (score 5.9); ACACTATATATAGCGA at -26 (score 5)
  nrdD (SE2172): anaerobic ribonucleoside-triphosphate reductase
  nrdG (SE2171): anaerobic ribonucleoside-triphosphate reductase activating protein

Regulon: NrdR regulon
Biological process: Deoxyribonucleotide biosynthesis
Effector: Deoxyribonucleotides
Regulator family: NrdR
Regulator locus tag: SE1360
Regulog: NrdR - Staphylococcaceae
